Sertraline
Caenorhabditis elegans, Comparative Toxicogenomics Database, MeSH D020280

Interactions in context:
- SER-7 protein results in increased susceptibility to Sertraline (PMID 20739712)
